MNXR178206: Short-chain acyl-CoA dehydrogenase

Reaction: butanoyl-CoA + Acceptor = (2E)-butenoyl-CoA + a reduced two electron carrier
Not balanced or not checked.
Compounds:
- butanoyl-CoA (MNXM1104300; chebi:57371), C25H38N7O17P3S, charge -4, SMILES CCCC(=O)SCCNC(=O)CCNC(=O)[C@H](O)C(C)(C)COP(=O)([O-])OP(=O)([O-])OC[C@H]1O[C@@H](N2C=NC3=C2N=CN=C3N)[C@H](O)[C@@H]1OP(=O)([O-])[O-]
- Acceptor (MNXM8975; keggC:C00028)
- (2E)-butenoyl-CoA (MNXM1363936; chebi:57332), C25H36N7O17P3S, charge -4, SMILES C/C=C/C(=O)SCCNC(=O)CCNC(=O)[C@H](O)C(C)(C)COP(=O)([O-])OP(=O)([O-])OC[C@H]1O[C@@H](N2C=NC3=C2N=CN=C3N)[C@H](O)[C@@H]1OP(=O)([O-])[O-]
- a reduced two electron carrier (MNXM36; metacycM:Donor-H2), H4*, charge 0, SMILES [H][*]([H])([H])[H]
EC numbers: 1.3.99.2 (Transferred entry: 1.3.8.1)

The same reaction in each source database:
- ModelSEED rxn28137 (Short-chain acyl-CoA dehydrogenase; Butyryl dehydrogenase; Butyryl-CoA dehydrogenase; R22-RXN.c; Unsaturated acyl-CoA reductase): Butyryl-CoA + Acceptor = Crotonyl-CoA + Donor-H2
